Ortholog: carlactone C-19 oxidase
KEGG ortholog K20771
Symbol: CYP711A1
EC: 1.14.-.-

Reactions catalysed
  Carlactone <=> (11R)-Carlactonoic acid (R13560)

Pathways
  Carotenoid biosynthesis (map00906)
  Biosynthesis of secondary metabolites (map01110)

Functional classification
  KEGG Orthology (KO) > Brite Hierarchies > Protein families: metabolism > Cytochrome P450
  Cytochrome P450 > Cytochrome P450, plant type > CYP711 family

Genes in model organisms
  Arabidopsis thaliana (thale cress): CYP711A1
  Oryza sativa japonica (Japanese rice): 4326926, 4326929, 4328761, 4341325, 9269315

References
  Abe S et al. Carlactone is converted to carlactonoic acid by MAX1 in Arabidopsis and its methyl ester can directly interact with AtD14 in vitro. Proc Natl Acad Sci U S A 111:18084-9 (2014) doi:10.1073/pnas.1410801111
